Organism: Shigella sonnei (strain Ss046)

Member: L-fucose mutarotase, gene fucU (SSON_2961), UniProt Q3YY53, EC 5.1.3.29
  alpha-L-fucose = beta-L-fucose [RHEA:25580]
  Location: Cytoplasm
  Function: Involved in the anomeric conversion of L-fucose.
  Evidence for the pathway: by sequence model

Pathway: L-fucose metabolism (carbohydrate metabolism) in Shigella sonnei (strain Ss046).
